Toposome

Organism: Homo sapiens

Subunits
Nucleolar RNA helicase 2 (DDX21, UniProt Q9NR30), EC 3.6.4.13. Can unwind double-stranded RNA (helicase) and can fold or introduce a secondary structure to a single-stranded RNA (foldase). Functions as cofactor for JUN-activated transcription. Involved in rRNA processing.
ATP-dependent RNA helicase A (DHX9, UniProt Q08211), EC 3.6.4.13. Unwinds double-stranded DNA and RNA in a 3' to 5' direction. Alteration of secondary structure may subsequently influence interactions with proteins or other nucleic acids. Functions as a transcriptional activator. Component of the CRD-mediated complex that promotes MYC mRNA stability. Involved with LARP6 in the stabilization of type I collagen mRNAs for CO1A1 and CO1A2.
Heterogeneous nuclear ribonucleoproteins C1/C2 (HNRNPC, UniProt P07910). Binds pre-mRNA and nucleates the assembly of 40S hnRNP particles. Single HNRNPC tetramers bind 230-240 nucleotides. Trimers of HNRNPC tetramers bind 700 nucleotides. May play a role in the early steps of spliceosome assembly and pre-mRNA splicing. Interacts with poly-U tracts in the 3'-UTR or 5'-UTR of mRNA and modulates the stability and the level of translation of bound mRNA molecules.
Pre-mRNA-processing-splicing factor 8 (PRPF8, UniProt Q6P2Q9). Functions as a scaffold that mediates the ordered assembly of spliceosomal proteins and snRNAs. Required for the assembly of the U4/U6-U5 tri-snRNP complex. Functions as scaffold that positions spliceosomal U2, U5 and U6 snRNAs at splice sites on pre-mRNA substrates, so that splicing can occur. Interacts with both the 5' and the 3' splice site.
Serine/threonine-protein kinase SRPK1 (SRPK1, UniProt Q96SB4), EC 2.7.11.1. Plays a central role in the regulatory network for splicing, controlling the intranuclear distribution of splicing factors in interphase cells and the reorganization of nuclear speckles during mitosis. Hyperphosphorylates RS domain-containing proteins such as SFRS1 and SFRS2 on serine residues during metaphase but at lower levels during interphase. Locks onto SFRS1 to form a stable complex and processively phosphorylates the RS domain. Appears to mediate HBV core protein phosphorylation which is a prerequisite for pregenomic RNA encapsidation into viral capsids
FACT complex subunit SSRP1 (SSRP1, UniProt Q08945). Component of the FACT complex, a general chromatin factor that acts to reorganize nucleosomes. The FACT complex is involved in multiple processes that require DNA as a template such as mRNA elongation, DNA replication and DNA repair. During transcription elongation the FACT complex acts as a histone chaperone that both destabilizes and restores nucleosomal structure. It facilitates the passage of RNA polymerase II and transcription by promoting the dissociation of one histone H2A-H2B dimer from the nucleosome, then subsequently promotes the reestablishment of the nucleosome following the passage of RNA polymerase II. The FACT complex is probably also involved in phosphorylation of 'Ser-392' of p53/TP53 via its association with CK2 (casein kinase II). Binds specifically to double-stranded DNA and at low levels to DNA modified by the antitumor agent cisplatin. May potentiate cisplatin-induced cell death by blocking replication and repair of modified DNA. Also acts as a transcriptional coactivator for p63/TP63.
DNA topoisomerase 2-alpha (TOP2A, UniProt P11388), EC 5.99.1.3. Control of topological states of DNA by transient breakage and subsequent rejoining of DNA strands. Topoisomerase II makes double-strand breaks. Essential during mitosis and meiosis for proper segregation of daughter chromosomes. May play a role in regulating the period length of ARNTL/BMAL1 transcriptional oscillation (By similarity).